Target: PANK3
Organism: Homo sapiens
Identifier: Q9H999
Protein name: Pantothenate kinase 3

Regulation collected from pathway and interaction resources:
FOXP3 (Forkhead box protein P3) regulates transcription of PANK3 [HTRIdb; PMID 20554955]

Intercellular roles and location: intracellular